# Pegnivacogin
KEGG drug group DG01399

[Members]
D10484  Pegnivacogin (USAN/INN)
D10150  Pegnivacogin sodium (USAN)
